(Gal)2 (GlcNAc)3 (S)2
KEGG glycan G13024

## Properties
* Mass: 1112
* Composition: (Gal)2 (GlcNAc)3 (S)2

## Reactions
* UDP-N-acetyl-D-galactosamine + G01977 <=> UDP + G13024 (R07615, EC 2.4.1.-)

## Cross-references
* GlyTouCan: G73949RM
* JCGGDB: JCGG-STR016145
